MNXR185612: reaction in the MetaNetX namespace

Reaction: acetyl-CoA (MNXM1104266) + N-terminal L-methionyl-L-aspartate residue (MNXM163484) = CoA (MNXM727276)
Not balanced or not checked.
Compounds:
- acetyl-CoA (MNXM1104266; chebi:57288), C23H34N7O17P3S, charge -4, SMILES CC(=O)SCCNC(=O)CCNC(=O)[C@H](O)C(C)(C)COP(=O)([O-])OP(=O)([O-])OC[C@H]1O[C@@H](N2C=NC3=C2N=CN=C3N)[C@H](O)[C@@H]1OP(=O)([O-])[O-]
- N-terminal L-methionyl-L-aspartate residue (MNXM163484; chebi:133045), C9H15N2O4S*, charge 0, SMILES [*]C(=O)[C@H](CC(=O)[O-])NC(=O)[C@@H]([NH3+])CCSC
- CoA (MNXM727276; chebi:57287), C21H32N7O16P3S, charge -4, SMILES CC(C)(COP(=O)([O-])OP(=O)([O-])OC[C@H]1O[C@@H](N2C=NC3=C2N=CN=C3N)[C@H](O)[C@@H]1OP(=O)([O-])[O-])[C@@H](O)C(=O)NCCC(=O)NCCS

The same reaction in each source database:
- ModelSEED rxn44237: Acetyl-CoA + L-methionyl-L-aspartyl-Protein = CoA + H+
